Regulation of pyruvate metabolism

Organism: Homo sapiens
Source: Reactome R-HSA-9861718; GO: regulation of small molecule metabolic process (GO:0062012)

Part of: Pyruvate metabolism
Child pathways:
- Regulation of pyruvate dehydrogenase (PDH) complex

This subpathway collects reactions regulating pyruvate metabolism.

Steps, following the curated links (steps without a link are placed after those that make their inputs):

Step 1: NEK1 phosphorylates ME1
Serine/threonine-protein kinase NEK1 (aka NimA-related protein kinase 1) phosphorylates cytosolic malic enzyme 1 (ME1) at Ser-336, inhibiting its catalytic activity (Zhu et al., 2020). Mutations in NEK1 can lead to a form of amyotrophic lateral sclerosis (ALS24, MIM:617892; Mann et al., 2023; reviewed by Yao et al., 2021), as well as a form of short-rib thoracic dysplasia (SRT6, MIM:263520; El Hokayem et al., 2012).
Reaction: ME1 + ATP -> ADP + p-S336-ME1 + H+
Compartment: cytosol
Catalyst: NEK1:Mg2+, protein serine/threonine kinase activity (EC 2.7.11.-)
Where:
  p-S336-ME1: with O-phospho-L-serine at 336
  NEK1:Mg2+ = complex of Mg2+, NEK1
PMID: 37585529, 31735643, 33462636, 22499340
Follows, from another pathway: Expression of ME1 (in PPARA activates gene expression)
Next: step 2

Step 2: PGAM5 dodecamer dephosphorylates p-S336-ME1
Serine/threonine-protein phosphatase PGAM5 (aka phosphoglycerate mutase family member 5), localized on the outer mitochondrial membrane, dephosphorylates cytosolic p-S336-ME1, restoring its catalytic activity (Lo & Hannink, 2008; Zhu et al., 2020). PGAM5 forms tubular filaments composed of stacked dodecameric rings which are essential for PGAM5 catalysis (Ruiz et al., 2019).
Reaction: p-S336-ME1 + H2O -> ME1 + Pi
Compartment: cytosol
Catalyst: PGAM5 dodecamer [mitochondrial outer membrane], protein serine/threonine phosphatase activity (EC 3.1.3.16)
Where:
  PGAM5 dodecamer = complex of 6 PGAM5 dimer
  PGAM5 dimer = complex of 2 PGAM5
PMID: 31735643, 30705304, 18387606
Next: step 3, step 1

Step 3: ME1 tetramerizes
Unphosphorylated malic enzyme 1 (ME1) forms a dimer of dimers (Bukato et al., 1995). PGAM5-mediated dephosphorylation of ME1 at S336 leads to ME1 dimerization and activation, which is reversed by NEK1 kinase-mediated S336 phosphorylation (Zhu et al., 2020).
Reaction: 4 ME1 + 4 Mg2+/Mn2+ -> ME1 tetramer
Compartment: cytosol
Where:
  Mg2+/Mn2+ = any of Mg2+, Mn2+
  ME1 tetramer = complex of 2 ME1 dimer
  ME1 dimer = complex of 2 ME1:Mg2+/Mn2+
  ME1:Mg2+/Mn2+ = complex of ME1, Mg2+/Mn2+
PMID: 31735643, 7757881
Follows, from another pathway: Expression of ME1 (in PPARA activates gene expression); NFE2L2-dependent ME1 gene expression (in NFE2L2 regulating TCA cycle genes)
Leads on, in another pathway, to: ME1 tetramer decarboxylates MAL to PYR (in Pyruvate metabolism); ME1 tetramer decarboxylates OA to PYR (in Pyruvate metabolism)

Step 4: CTLH E3 ligase ubiquitinates PKM-1
CTLH E3 ligase complex transfers multiple ubiquitin (Ub) units onto PKM-1 (PKM2), inhibiting pyruvate kinase activity. Which E2 enzyme and which ubiquitin linkage type are involved in these ubiquitination events remain an open question (Maitland et al., 2021). The CTLH complex consists of the proteins ARMC8, GID4, Muskelin, GID8, RANBP9, WDR26, and the catalytic subunits RMND5A or RMND5B and MAEA (Lampert et al., 2018; Maitland et al., 2019).
Reaction: PKM-1 + ubiquitin -> PolyUb-PKM-1
Compartment: cytosol
Catalyst: CTLH E3 ligase, ubiquitin-protein transferase activity (active unit: RMND5A/B:MAEA) (EC 6.3.2.19)
Where:
  ubiquitin = any of RPS27A(1-76), UBA52(1-76), UBB(1-76), UBB(77-152), UBB(153-228), UBC(1-76), UBC(77-152), UBC(153-228), UBC(229-304), UBC(305-380), UBC(381-456), UBC(457-532), UBC(533-608), UBC(609-684)
  PolyUb-PKM-1: with ubiquitinylated lysine
  CTLH E3 ligase = complex of RMND5A/B:MAEA, ARMC8:GID4, Muskelin:GID8:RANBP9:WDR26
  RMND5A/B:MAEA = complex of RMND5A/B, MAEA
  RMND5A/B = any of RMND5A, RMND5B
  ARMC8:GID4 = complex of GID4, ARMC8
  Muskelin:GID8:RANBP9:WDR26 = complex of GID8, MKLN1, WDR26, RANBP9
PMID: 29911972, 31285494, 34383978

Step 5: CTLH E3 ligase ubiquitinates LDHA
CTLH E3 ligase complex transfers multiple ubiquitin (Ub) units onto LDHA, inhibiting lactate dehydrogenase activity. Which E2 enzyme and which ubiquitin linkage type are involved in these ubiquitination events remain an open question (Maitland et al., 2021). The CTLH complex consists of the proteins ARMC8, GID4, Muskelin, GID8, RANBP9, WDR26, and the catalytic subunits RMND5A or RMND5B and MAEA (Lampert et al., 2018; Maitland et al., 2019).
Reaction: LDHA + ubiquitin -> PolyUb-LDHA
Compartment: cytosol
Catalyst: CTLH E3 ligase, ubiquitin-protein transferase activity (active unit: RMND5A/B:MAEA) (EC 6.3.2.19)
Where:
  PolyUb-LDHA: with ubiquitinylated lysine
PMID: 29911972, 31285494, 34383978

Participating genes (sub-pathways included) (33): ARMC8, DLAT, DLD, GID4, GID8, GSTZ1, LDHA, MAEA, ME1, MKLN1, NEK1, PDHA1, PDHA2, PDHB, PDHX, PDK1, PDK2, PDK3, PDK4, PDP1, PDP2, PDPR, PGAM5, PKM, RANBP9, RMND5A, RMND5B, RPS27A, SIRT4, UBA52, UBB, UBC, WDR26